Bepridil
Homo sapiens, Comparative Toxicogenomics Database, MeSH D015764

Bepridil results in increased expression of protein:
- ATF4, DDIT3, TNFRSF10B (PMID 21292685)

Bepridil results in decreased activity of protein:
- KCNA5 (PMID 11711026)
- KCNH2 (PMID 15671647)

Bepridil results in increased phosphorylation of protein:
- EIF2A (PMID 21292685)

Bepridil results in increased susceptibility to protein:
- TNFSF10 (PMID 21292685)

Interactions in context:
- Bepridil inhibits the reaction [ABCB1 protein results in increased transport of Digoxin] (PMID 11895100)
- CYP3A4 protein affects the metabolism of Bepridil (PMID 15286053)
- Bepridil binds to and results in decreased activity of KCNH2 protein (PMID 15272206)
- Bepridil inhibits the reaction [KCNH2 protein results in increased transport of Thallium] (PMID 21158687)
- Bepridil inhibits the reaction [SLC8A1 protein results in increased susceptibility to Chlorodiphenyl (54% Chlorine)] (PMID 16009740)

Effects on cell and tissue processes:
- Bepridil results in decreased cardiac muscle cell contraction, in Induced Pluripotent Stem Cells, Myocytes, Cardiac (PMID 25538221)
- [Bepridil co-treated with TNFSF10 protein] results in increased cell death, in Neuroglia, Cell Line, Tumor (PMID 21292685)
- Bepridil affects regulation of cardiac muscle cell contraction, in Pluripotent Stem Cells, Myocytes, Cardiac (PMID 25237062)
